Protein: PTPN3 (protein tyrosine phosphatase non-receptor type 3)
Species: Homo sapiens
Database: PhosphoSitePlus regulatory sites
Protein type: EC 3.1.3.48; Motility/polarity/chemotaxis; PHOSPHATASE; Protein phosphatase, tyrosine (non-receptor)
UniProt: P26045

Modified sites with a known effect (3):
- S359 phosphorylation: PAMRRSLsVEHLETK | function: molecular association, regulation | protein binding: 14-3-3 beta (induced) | PMID 9341175
- S459 phosphorylation: QKSSSSVsPSSNAPG | function: protein stabilization; enzymatic activity, induced | process: carcinogenesis, induced; cell growth, induced; apoptosis, inhibited | PMID 22730326; 26079946
- S835 phosphorylation: VRSLRVDsEPVLVHC | domain Y_phosphatase | function: molecular association, regulation | protein binding: 14-3-3 beta (induced) | PMID 9341175
